# GW 9662
KEGG compound C15627
Also called: 2-Chloro-5-nitrobenzanilide

Properties:
* Formula: C13H9ClN2O3
* Exact mass: 276.0302
* Mol weight: 276.67

Cross-references:
* CAS: 22978-25-2
* PubChem: 17396617
* ChEBI: 79993
* PDB-CCD: GW9[PDBj]
* NIKKAJI: J1.074.057F
